Menadione sodium bisulfite
KEGG compound C18378

Properties
- Formula: C11H9O5S. Na
- Exact mass: 276.0068
- Mol weight: 276.24

Comment
- Same as: D08177

Cross-references
- CAS: 130-37-0
- PubChem: 124489052
- ChEBI: 63928
